L-lysine biosynthesis via DAP pathway in Wigglesworthia glossinidia brevipalpis

Class: Amino-acid biosynthesis

Sub-pathway: (S)-tetrahydrodipicolinate from L-aspartate
Step 3 of 4: 4-hydroxy-tetrahydrodipicolinate synthase, gene dapA (WIGBR3310), UniProt Q8D2M3, EC 4.3.3.7
  L-aspartate 4-semialdehyde + pyruvate = (2S,4S)-4-hydroxy-2,3,4,5-tetrahydrodipicolinate + H2O + H(+) [RHEA:34171]
  Location: Cytoplasm
  Function: Catalyzes the condensation of (S)-aspartate-beta-semialdehyde [(S)-ASA] and pyruvate to 4-hydroxy-tetrahydrodipicolinate (HTPA).
  Evidence for the pathway: by sequence model
Step 4 of 4: 4-hydroxy-tetrahydrodipicolinate reductase, gene dapB (WIGBR0250), UniProt Q8D3H6, EC 1.17.1.8
  (S)-2,3,4,5-tetrahydrodipicolinate + NAD(+) + H2O = (2S,4S)-4-hydroxy-2,3,4,5-tetrahydrodipicolinate + NADH + H(+) [RHEA:35323]
  (S)-2,3,4,5-tetrahydrodipicolinate + NADP(+) + H2O = (2S,4S)-4-hydroxy-2,3,4,5-tetrahydrodipicolinate + NADPH + H(+) [RHEA:35331]
  Location: Cytoplasm
  Function: Catalyzes the conversion of 4-hydroxy-tetrahydrodipicolinate (HTPA) to tetrahydrodipicolinate.
  Evidence for the pathway: by sequence model

Sub-pathway: LL-2,6-diaminopimelate from (S)-tetrahydrodipicolinate (succinylase route)
Step 1 of 3: 2,3,4,5-tetrahydropyridine-2,6-dicarboxylate N-succinyltransferase, gene dapD (WIGBR3940), UniProt Q8D2G0, EC 2.3.1.117
  (S)-2,3,4,5-tetrahydrodipicolinate + succinyl-CoA + H2O = (S)-2-succinylamino-6-oxoheptanedioate + CoA [RHEA:17325]
  Location: Cytoplasm
  Evidence for the pathway: by sequence model
Step 3 of 3: Succinyl-diaminopimelate desuccinylase, gene dapE (WIGBR2820), UniProt Q8D2S2, EC 3.5.1.18
  N-succinyl-(2S,6S)-2,6-diaminopimelate + H2O = (2S,6S)-2,6-diaminopimelate + succinate [RHEA:22608]
  Cofactors: Zn(2+), Co(2+)
  Evidence for the pathway: by sequence model

Sub-pathway: DL-2,6-diaminopimelate from LL-2,6-diaminopimelate
Step 1 of 1: Diaminopimelate epimerase, gene dapF (WIGBR2700), UniProt Q8D2T4, EC 5.1.1.7
  (2S,6S)-2,6-diaminopimelate = meso-2,6-diaminopimelate [RHEA:15393]
  Location: Cytoplasm
  Evidence for the pathway: by sequence model
